Organism: Homo sapiens
Source: CORUM
Cell line: monocytes , HEK293 cells, stimulated with lipoteichoic acid
Purification: fluorescence technology; confocal microscopy
Reference: PMID 16880211

Subunits (3):
- CD36 (CD36 molecule (CD36 blood group)): Platelet glycoprotein 4
- TLR2 (toll like receptor 2): Toll-like receptor 2
- TLR6 (toll like receptor 6): Toll-like receptor 6

Complex: CD36-TLR2-TLR6 complex
After stimulation with lipoteichoic acid, pre-existing TLR2-TLR6 heterodimers along with CD36 are targeted to the Golgi apparatus.
Synonyms: TLR2-TLR6-CD36 complex; Toll-like receptor 2-Toll-like receptor 6-CD36 complex
Functions: pattern recognition receptor signaling pathway; toll-like receptor signaling pathway; toll-like receptor TLR6:TLR2 signaling pathway; diacyl lipopeptide binding; defense response to bacterium; innate immune response; positive regulation of DNA-templated transcription; positive regulation of NF-kappaB transcription factor activity; response to lipoteichoic acid; lipoteichoic acid binding; response to diacyl bacterial lipopeptide
